# Trigeminal neurons
Organism: Homo sapiens
Source: PanglaoDB, cell type

Members (46):
1. ADD2, AHNAK2, ATL1, AVIL, CALCA, CALCB, CCDC92, CLGN, CPNE3, CREBRF, DGKH, DGKZ, DHCR24, DRGX, ENTREP3, FGF13, FKBP1B, GCNT2, GDAP1, HSPB8, KCNAB2, NEFH, NEFM, NICN1, PARM1, PHF24, PIEZO2, PIRT, PPP1R1C, PRDM12, PRKX, PRPH, PRUNE2, RGS7BP, RUFY2, SCN10A, SCN7A, SCN9A, SLC17A6, SNCG, SYNM, TAC1, TLN2, VAMP1, VWA5A, ZDHHC2